IRF2BPL
Type: protein
Organism: Homo sapiens
Identifier: Q9H1B7
Protein name: Probable E3 ubiquitin-protein ligase IRF2BPL

Targets:
- IRF2BPL increases the expression of GNRH1 by transcriptional regulation. PMID 17627301
- IRF2BPL represses the expression of PDYN by transcriptional regulation. PMID 17627301
- IRF2BPL represses the expression of PENK by transcriptional regulation. PMID 17627301
- IRF2BPL destabilizes CTNNB1 by ubiquitination. PMID 29374064